EVA1A (Homo sapiens): relations recorded in Comparative Toxicogenomics Database
This database curates links between chemicals and genes. Its gene-to-gene pairs are inferred by rule, often only because both genes are linked to the same chemical, so the cited papers may not show a direct effect.

EVA1A changes the state of MAP1LC3B [PMID 36078115]; PRKAA1 [PMID 36078115]; PRKAA2 [PMID 36078115].
EVA1A controls expression of TOMM20 [PMID 36078115].
EVA1A has its expression controlled by INS [PMID 28628672]; TGFB1 [PMID 30165855].
EVA1A has its state changed by AQP7 [PMID 11972053, 32406909]; AQP9 [PMID 11972053, 19341753, 32406909]; AS3MT [PMID 28537708, 32406909]; CTSL [PMID 23968587, 32406909]; GSTO1 [PMID 16930657, 32406909]; PNP [PMID 12928150, 19248796, 32406909]; SLCO1B1 [PMID 16479312, 32406909].
EVA1A is affected by 17beta-estradiol [PMID 30165855]; 3-isobutyl-1-methyl-7H-xanthine [PMID 28628672]; 4,4'-sulfonyldiphenol [PMID 28628672]; Arsenic [PMID 25304211]; CCCP [PMID 36078115]; Delta(9)-tetrahydrocannabinol [PMID 29691375, 30283037]; FR900359 [PMID 37730182]; N-methyl-4-phenylpyridinium [PMID 36078115]; S-(1,2-dichlorovinyl)-L-cysteine [PMID 35811015]; aflatoxin B1 [PMID 19770486, 20106945, 22100608]; all-trans-retinoic acid [PMID 23724009]; arsenite(3-) [PMID 32406909]; benzo[a]pyrene [PMID 19770486, 27901495, 30157460, 32234424]; benzo[a]pyrene diol epoxide I [PMID 20382639]; beta-naphthoflavone [PMID 32858204]; bisphenol A [PMID 28628672, 29275510]; caffeine [PMID 35688186]; calcitriol [PMID 26485663]; chloroquine [PMID 36078115]; cisplatin [PMID 27392435]; copper(II) sulfate [PMID 19549813]; cyclosporin A [PMID 20106945, 25562108, 27989131]; dexamethasone [PMID 25047013, 28628672]; doxorubicin [PMID 29803840]; indometacin [PMID 28628672].
EVA1A is affected by leflunomide [PMID 28988120]; lipopolysaccharide [PMID 35811015]; paracetamol [PMID 21420995, 32479839, 33387578]; quercetin [PMID 21632981]; quercitrin [PMID 25193878]; silicon dioxide [PMID 25895662]; sodium arsenite [PMID 29301061]; trichostatin A [PMID 24935251]; triclosan [PMID 30510588]; urethane [PMID 28818685]; valproic acid [PMID 21427059, 29154799]; zoledronic acid [PMID 24714768].
EVA1A is in a complex with G3BP1.